# Ubiquitin E3 ligase (DDB1, DDB2, CUL4A, CUL4B, RBX1)

Organism: Homo sapiens

## Subunits
Cullin-4A (CUL4A, UniProt Q13619). Core component of multiple cullin-RING-based E3 ubiquitin-protein ligase complexes which mediate the ubiquitination of target proteins. As a scaffold protein may contribute to catalysis through positioning of the substrate and the ubiquitin-conjugating enzyme. The E3 ubiquitin-protein ligase activity of the complex is dependent on the neddylation of the cullin subunit and is inhibited by the association of the deneddylated cullin subunit with TIP120A/CAND1. The functional specificity of the E3 ubiquitin-protein ligase complex depends on the variable substrate recognition component. DCX(DET1-COP1) directs ubiquitination of JUN. DCX(DDB2) directs ubiquitination of XPC. DCX(DDB2) ubiquitinates histones H3-H4 and is required for efficient histone deposition during replication-coupled (H3.1) and replication-independent (H3.3) nucleosome assembly, probably by facilitating the transfer of H3 from ASF1A/ASF1B to other chaperones involved in histone deposition. DCX(DTL) plays a role in PCNA-dependent polyubiquitination of CDT1 and MDM2-dependent ubiquitination of TP53 in response to radiation-induced DNA damage and during DNA replication. In association with DDB1 and SKP2 probably is involved in ubiquitination of CDKN1B/p27kip. Is involved in ubiquitination of HOXA9. DCX(DTL) directs autoubiquitination of DTL.
Cullin-4B (CUL4B, UniProt Q13620). Core component of multiple cullin-RING-based E3 ubiquitin-protein ligase complexes which mediate the ubiquitination and subsequent proteasomal degradation of target proteins. The functional specificity of the E3 ubiquitin-protein ligase complex depends on the variable substrate recognition subunit. CUL4B may act within the complex as a scaffold protein, contributing to catalysis through positioning of the substrate and the ubiquitin-conjugating enzyme. Plays a role as part of the E3 ubiquitin-protein ligase complex in polyubiquitination of CDT1, histone H2A, histone H3 and histone H4 in response to radiation-induced DNA damage. Targeted to UV damaged chromatin by DDB2 and may be important for DNA repair and DNA replication. Required for ubiquitination of cyclin E, and consequently, normal G1 cell cycle progression. Regulates the mammalian target-of-rapamycin (mTOR) pathway involved in control of cell growth, size and metabolism. Specific CUL4B regulation of the mTORC1-mediated pathway is dependent upon 26S proteasome function and requires interaction between CUL4B and MLST8.
DNA damage-binding protein 1 (DDB1, UniProt Q16531). Required for DNA repair. Binds to DDB2 to form the UV- damaged DNA-binding protein complex (the UV-DDB complex). The UV- DDB complex may recognize UV-induced DNA damage and recruit proteins of the nucleotide excision repair pathway (the NER pathway) to initiate DNA repair. The UV-DDB complex preferentially binds to cyclobutane pyrimidine dimers (CPD), 6-4 photoproducts (6-4 PP), apurinic sites and short mismatches. Also appears to function as a component of numerous distinct DCX (DDB1-CUL4-X-box) E3 ubiquitin-protein ligase complexes which mediate the ubiquitination and subsequent proteasomal degradation of target proteins. The functional specificity of the DCX E3 ubiquitin- protein ligase complex is determined by the variable substrate recognition component recruited by DDB1. DCX(DDB2) (also known as DDB1-CUL4-ROC1, CUL4-DDB-ROC1 and CUL4-DDB-RBX1) may ubiquitinate histone H2A, histone H3 and histone H4 at sites of UV-induced DNA damage. The ubiquitination of histones may facilitate their removal from the nucleosome and promote subsequent DNA repair. DCX(DDB2) also ubiquitinates XPC, which may enhance DNA-binding by XPC and promote NER. DCX(DTL) plays a role in PCNA-dependent polyubiquitination of CDT1 and MDM2-dependent ubiquitination of TP53 in response to radiation-induced DNA damage and during DNA replication. DCX(ERCC8) (the CSA complex) plays a role in transcription-coupled repair (TCR). May also play a role in ubiquitination of CDKN1B/p27kip when associated with CUL4 and SKP2
DNA damage-binding protein 2 (DDB2, UniProt Q92466). Required for DNA repair. Binds to DDB1 to form the UV- damaged DNA-binding protein complex (the UV-DDB complex). The UV- DDB complex may recognize UV-induced DNA damage and recruit proteins of the nucleotide excision repair pathway (the NER pathway) to initiate DNA repair. The UV-DDB complex preferentially binds to cyclobutane pyrimidine dimers (CPD), 6-4 photoproducts (6-4 PP), apurinic sites and short mismatches. Also appears to function as the substrate recognition module for the DCX (DDB1- CUL4-X-box) E3 ubiquitin-protein ligase complex DDB1-CUL4-ROC1 (also known as CUL4-DDB-ROC1 and CUL4-DDB-RBX1). The DDB1-CUL4- ROC1 complex may ubiquitinate histone H2A, histone H3 and histone H4 at sites of UV-induced DNA damage. The ubiquitination of histones may facilitate their removal from the nucleosome and promote subsequent DNA repair. The DDB1-CUL4-ROC1 complex also ubiquitinates XPC, which may enhance DNA-binding by XPC and promote NER. Isoform D1 and isoform D2 inhibit UV-damaged DNA repair
E3 ubiquitin-protein ligase RBX1 (RBX1, UniProt P62877), EC 6.3.2.-. E3 ubiquitin ligase component of multiple cullin-RING-based E3 ubiquitin-protein ligase complexes which mediate the ubiquitination and subsequent proteasomal degradation of target proteins, including proteins involved in cell cycle progression, signal transduction, transcription and transcription-coupled nucleotide excision repair. The functional specificity of the E3 ubiquitin-protein ligase complexes depends on the variable substrate recognition components. As a component of the CSA complex promotes the ubiquitination of ERCC6 resulting in proteasomal degradation. Through the RING-type zinc finger, seems to recruit the E2 ubiquitination enzyme, like CDC34, to the complex and brings it into close proximity to the substrate. Probably also stimulates CDC34 autoubiquitination. May be required for histone H3 and histone H4 ubiquitination in response to ultraviolet and for subsequent DNA repair. Promotes the neddylation of CUL1, CUL2, CUL4 and CUL4 via its interaction with UBE2M. Involved in the ubiquitination of KEAP1, ENC1 and KLHL41. In concert with ATF2 and CUL3, promotes degradation of KAT5 thereby attenuating its ability to acetylate and activate ATM.